Pathway figure: Thymus cell development and regulation mechanism
Paper: Immune cell contribution to vascular complications in diabetes. Lingli Ma, et al. Front Endocrinol (Lausanne). 2025;16(NA). PMC12133520, F2
Candidate Homo sapiens genes, from OCR of the figure and alias matching: GATA3, ID2, NFIL3, RUNX3, CD4

Caption: Thymus cell development and regulation mechanism. Thymocyte development and T cell lineage commitment in the thymus. The figure illustrates the progression of thymocyte differentiation from early thymic progenitors (ETP/DN1) through distinct double-negative (DN) stages to double-positive (DP) thymocytes. The β-selection checkpoint marks the transition from DN3 to DN4, driven by pre-TCR signaling and Notch activation, ensuring T cell survival, proliferation, and allelic exclusion of TCR β-chain. Post β-selection, thymocytes undergo positive and negative selection in the thymic cortex and medulla, leading to lineage commitment into CD4+ or CD8+ single-positive (SP) T cells. Additionally, the figure highlights the potential differentiation into γδ T cells, innate lymphoid cells, or other lineages under the influence of transcription factors like GATA-3, Id2, and Bcl11b. This pathway underscores the intricate regulatory mechanisms guiding T cell fate decisions within the thymic microenvironment
